Organism: Escherichia coli K-12
EC: 5.3.1.6
Copies in the complex: 2

Function:
Involved in carbohydrate metabolic process. In addition to its activity on D-ribose 5-phosphate it probably also has activity on D-allose 6-phosphate.

Reactions catalysed:
aldehydo-D-allose 6-phosphate => D-allulose 6-phosphate
D-Ribulose 5-phosphate <=> D-Ribose 5-phosphate

Enzyme or complex: allose-6-phosphate isomerase / ribose-5-phosphate isomerase B (Ribose-5-phosphate isomerase B, rpiB, UniProt P37351)